1,5-anhydrofructose degradation

Organisms with evidence: Ensifer adhaerens, Nicotiana tabacum, Escherichia coli str. K-12 substr. MG1655, Pseudomonas aeruginosa, Pyrococcus horikoshii, Sulfurisphaera tokodaii, Arabidopsis thaliana, Saccharomyces cerevisiae, Spinacia oleracea, Bifidobacterium bifidum, Limosilactobacillus fermentum, Lactococcus lactis, Homo sapiens, Mycoplasmoides pneumoniae M129, Giardia duodenalis, Pyrococcus furiosus, Thermotoga maritima, Mycobacterium tuberculosis H37Rv
Source: MetaCyc

Reaction steps:
1. 1,5-anhydro-D-fructose + NAD(P)H + H+ => 1,5-anhydro-D-mannitol + NAD(P)+ (EC 1.1.1.292; 1.1.1.292-RXN)
   enzyme: 1,5-anhydro-D-fructose reductase [Ensifer adhaerens], encoded by afr (Q2I8V6)
2. 1,5-anhydro-D-mannitol + a reduced [NADPH-hemoprotein reductase] + oxygen => D-mannopyranose + an oxidized [NADPH-hemoprotein reductase] + H2O (EC 1.14.14.1; RXN-13064)
   no enzyme is linked to this step in the database
3. D-mannopyranose + ATP => D-mannopyranose 6-phosphate + ADP + H+ (EC 2.7.1.7; MANNKIN-RXN)
   enzyme: ATP:D-mannose 6-phosphotransferase [Nicotiana tabacum], encoded by Hxk2 (Q6Q8A5); located in chloroplast stroma
   enzyme: mannokinase [Escherichia coli], encoded by mak (b0394); cofactors: Mg2+; inhibited by D-mannosamine (competitive); located in cytosol
   enzyme: hexokinase, gene not recorded (protein mannokinase)
   enzyme: ATP:D-mannose 6-phosphotransferase, gene not recorded (protein hexokinase); inhibited by β-D-glucose 6-phosphate (noncompetitive), ADP (competitive)
4. D-mannopyranose 6-phosphate <=> β-D-fructofuranose 6-phosphate (EC 5.3.1.8; MANNPISOM-RXN)
   enzyme: phosphomannose isomerase, gene not recorded
   enzyme: phosphomannose isomerase [Pseudomonas aeruginosa], encoded by algA (PA3551); activated by Co2+, Ni2+, Mg2+, Mn2+; inhibited by L-dithiothreitol
   enzyme: mannose-6-phosphate isomerase [Escherichia coli], encoded by manA (b1613); cofactors: Zn2+; inhibited by 5-phospho-D-arabinonohydroxamate (competitive); located in cytosol
   enzyme: phosphomannose isomerase [Pyrococcus horikoshii], encoded by PH0925 (O58649)
   enzyme: mannose-6-phosphate isomerase [Sulfolobus tokodaii], encoded by ST0242 (STK_02420)
   enzyme: phosphomannose isomerase, gene not recorded; inhibited by 2-deoxy-6-phospho-D-gluconate (competitive), D-erythrose 4-phosphate (competitive), D-mannitol 1-phosphate (competitive), D-mannonate 6-phosphate (competitive)
5. β-D-fructofuranose 6-phosphate <=> α-D-glucose 6-phosphate (EC 5.3.1.9; PGLUCISOM-RXN)
   enzyme: phosphoglucose isomerase [Arabidopsis thaliana], encoded by PGI1 (At4g24620); located in plastid
   enzyme: glucose-6-phosphate isomerase [Escherichia coli], encoded by pgi (b4025); inhibited by phosphoenolpyruvate (competitive), D-gluconate 6-phosphate; located in cytosol
   enzyme: phosphohexose isomerase, gene not recorded; inhibited by Hg2+, Ni2+, Sr2+, Zn2+, Cd2+, D-gluconate 6-phosphate (competitive), D-ribulose 5-phosphate (competitive), D-ribose 5-phosphate (competitive)
   enzyme: glucose-6-phosphate isomerase [Saccharomyces cerevisiae], encoded by PGI1 (YBR196C)
   enzyme: glucose-6-phosphate isomerase, gene not recorded (protein cytosolic glucose-6-phosphate isomerase)
   enzyme: glucose-6-phosphate isomerase [Spinacia oleracea], encoded by GPIS; located in cytoplasm
   enzyme: glucose-6-phosphate isomerase [Bifidobacterium bifidum], encoded by pgi
   enzyme: glucose-6-phosphate isomerase [Sulfolobus tokodaii], encoded by ST0242 (STK_02420)
   enzyme: glucose-6-phosphate isomerase [Lactobacillus fermentum], encoded by fruI (Q83XM3)
   enzyme: glucose-6-phosphate isomerase [Lactococcus lactis], encoded by pgi (LL2168)
   enzyme: glucose-6-phosphate isomerase [Homo sapiens], encoded by GPI (P06744)
   enzyme: glucose-6-phosphate isomerase [Mycoplasma pneumoniae], encoded by pgi (MPN_250); located in cytosol
   enzyme: glucose-6-phosphate isomerase [Giardia intestinalis], encoded by GL50803_9115 (E2RTY6)
   enzyme: glucose-6-phosphate isomerase [Pyrococcus furiosus], encoded by pgiA (PF0196)
   enzyme: glucose-6-phosphate isomerase [Thermotoga maritima], encoded by pgi (TM_1385)
   enzyme: glucose-6-phosphate isomerase [Mycobacterium tuberculosis], encoded by pgi (Rv0946c); located in inner membrane (sensu Actinobacteria), cytosol

Genes (14): afr, Hxk2, mak, algA, manA, PH0925, ST0242, PGI1, pgi, GPIS, fruI, GPI, GL50803_9115, pgiA

Identifier: PWY-6992
Pathway class: Sugar Degradation
Linked pathways: D-glucopyranose 6-phosphate -> pentose phosphate pathway (oxidative branch) I
Expected taxonomic range: Bacteria
Key reactions: 1,5-anhydro-D-fructose reductase
